Solifenacin M3 Bladder Muscle Relaxation Action Pathway (SMP0126383, PW127978)

Organism: Homo sapiens
Category: Metabolite Pathway / Drug Action

Description:
Solifenacin is a muscarinic antagonist with antispasmodic properties used to treat urge urinary incontinence, urgency, and urinary frequency associated with an overactive bladder. It can be found under the brand name Vesicare. It has a long duration of action as it is usually taken once daily. Solifenacin is a competitive muscarinic receptor antagonist. Solifenacin's antagonism of the M3 receptor prevents contraction of the detrusor muscle, while antagonism of the M2 receptor may prevent contraction of smooth muscle in the bladder. Solifenacin works to decrease bladder activity by inhibiting contraction of the smooth muscle wall surrounding the bladder. As a potent and selective muscarinic receptor antagonist, solifenacin acts specifically at the M3 receptor site. Possible side effects of using solifenacin may include dry mouth, headache, dizziness, and vertigo. Solifenacine is administered as an oral tablet.

Proteins:
Inositol 1,4,5-trisphosphate receptor type 1 (ITPR1, Q14643); Protein kinase C alpha type (PRKCA, P17252); Voltage-dependent P/Q-type calcium channel subunit alpha-1A (CACNA1A, O00555); Voltage-dependent L-type calcium channel subunit beta-1 (CACNB1, Q02641); Voltage-dependent calcium channel subunit alpha-2/delta-2 (CACNA2D2, Q9NY47); Myosin light chain kinase, smooth muscle (MYLK, Q15746); Muscarinic acetylcholine receptor M3 (CHRM3, P20309); Myosin light chain 3 (MYL3, P08590); Calmodulin-1 (CALM1, P0DP23); Phospholipase; Calmodulin; Kinase

Genes in the diagram:
GNAQ, PLCB1, PPP1CB

Compounds and other labels in the diagram:
Activation; Calcium; diacylglycerol; Inhibition; Inositol 1,4,5-trisphosphate; Magnesium; Manganese; Phosphatidylinositol 4,5-bisphosphate; Protein; Solifenacin

References:
PMID 29126136, PMID 15190387, PMID 6385987, PMID 7925473, PMID 12508121, PMID 3417683, PMID 3357795, PMID 2789520, PMID 11118617, PMID 10760467, PMID 9628581, PMID 10198165, PMID 8575746, PMID 9160829, PMID 7945203, PMID 7852357, PMID 7500840